RAD51D mutation
KEGG variant 5892v1, Homo sapiens
Type: Loss of function
Gene: RAD51D  DNA repair protein RAD51 homolog 4 isoform 1

Variations:
  mutations; OmimVar: 602954

Networks:
  Double-strand break repair (nt06506)
  Interstrand crosslink repair (nt06508)

Diseases:
  Familial breast-ovarian cancer (H02531)

References:
  Loveday C et al. Germline mutations in RAD51D confer susceptibility to ovarian cancer. Nat Genet 43:879-882 (2011) doi:10.1038/ng.893
